Decrease, Reproduction
Key event 1863, AOP-Wiki

Level of organisation: Individual
Upstream events: Decrease, ATP production; Mitochondrial ATP production, decreased; Increase, Programmed cell death; Decrease, Leaf development; Increase, Pollen abnormal; Decreased spermatogenesis; Decrease, Fecundity; Decreased sperm quantity or quality in the adult, Decreased fertility; Impaired, Spermatogenesis; Decrease of egg production and cummulative fecundity
Downstream events: Decrease, Population growth rate; Decreased, Population trajectory

Part of:
- Deposition of ionizing energy leading to population decline via inhibition of photosynthesis (AOP 386, as adverse outcome)
- Deposition of ionising energy leading to population decline via mitochondrial dysfunction (AOP 387, as adverse outcome)
- Deposition of ionising energy  leading to population decline via programmed cell death (AOP 388, as adverse outcome)
- Oxygen-evolving complex damage leading to population decline via inhibition of photosynthesis (AOP 389, as adverse outcome)
- Deposition of ionizing energy leads to population decline via impaired meiosis (AOP 396, as adverse outcome)
- Deposition of ionising energy leads to population decline via pollen abnormal (AOP 435, as adverse outcome)
- Ionizing radiation leads to reduced reproduction in Eisenia fetida via reduced spermatogenesis and cocoon hatchability (AOP 444, as key event)
- Adverse Outcome Pathways diagram related to PBDEs associated male reproductive toxicity (AOP 476, as adverse outcome)
- Emerging OPFRS reproductive outcome pathway (AOP 595, as adverse outcome)